AIR (cpd02140) in ModelSEED biochemistry

formula C8H13N3O7P, charge -1, mass 295.0; SMILES Nc1c[nH+]cn1[C@@H]1O[C@H](COP(=O)([O-])[O-])[C@@H](O)[C@H]1O; InChIKey PDACUKOKVHBVHJ-XVFCMESISA-M

Synonyms: 1-(5'-Phosphoribosyl)-5-aminoimidazole; 1-(5'-phosphoribosyl)-5-aminoimidazole; 1-(5-Phospho-D-ribosyl)-5-aminoimidazole; 1-(5-phosphoribosyl)-5-aminoimidazole; 5'-Phosphoribosyl-5-aminoimidazole; 5'-phosphoribosyl-5-aminoimidazole; 5-Amino-1-(5-phospho-D-ribosyl)imidazole; 5-amino-1-(5-O-phosphonato-beta-D-ribofuranosyl)-1H-imidazol-3-ium

KEGG C03373; MetaCyc 5-PHOSPHORIBOSYL-5-AMINOIMIDAZOLE; ChEBI 137981; BiGG air

Formed in:
- Toxopyrimidine => AIR (rxn02485)
- H+ + 5'-Phosphoribosyl-4-carboxy-5-aminoimidazole <=> CO2 + AIR (rxn02938, EC 4.1.1.21)
- AIR [inside] <=> AIR [outside] (rxn33535)
- ATP + 1-(ribosyl)-5-aminoimidazole <=> ADP + H+ + AIR (rxn40851, EC 2.7.1.bl)
Consumed in:
- ADP + Phosphate + H+ + AIR => ATP + 5'-Phosphoribosylformylglycinamidine (rxn02937, EC 6.3.3.1)
- ATP + H2CO3 + AIR <=> ADP + Phosphate + 2 H+ + 5-phosphoribosyl-5-carboxyaminoimidazole (rxn05114, EC 6.3.4.18)
- ATP + H2CO3 + AIR <=> ADP + Phosphate + H+ + 5'-Phosphoribosyl-4-carboxy-5-aminoimidazole (rxn05229)
- H2O + NAD + AIR => NADH + 2 Formate + 4 H+ + 4-Amino-5-phosphomethyl-2-methylpyrimidine (rxn08131)
- H+ + AIR => Phosphate + Glycolaldehyde + Toxopyrimidine (rxn09633)
- H2O + AIR <=> 0.5 O2 + Phosphate + H+ + Glycolaldehyde + Toxopyrimidine (rxn09997)
- H2O + ATP + CO2 + AIR <=> ADP + Phosphate + 2 H+ + 5'-Phosphoribosyl-4-carboxy-5-aminoimidazole (rxn10053)
- H2O + AIR => 2 Formate + 5 H+ + 4-Amino-5-phosphomethyl-2-methylpyrimidine (rxn10095)
- H2O + ATP + CO2 + AIR <=> ADP + Phosphate + 3 H+ + 5-phosphoribosyl-5-carboxyaminoimidazole (rxn12362)
- S-Adenosyl-L-methionine + AIR => Formate + L-Methionine + 2 H+ + CO + 4-Amino-5-phosphomethyl-2-methylpyrimidine + 5'-Deoxyadenosine (rxn20643, EC 4.1.99.17)
- S-Adenosyl-L-methionine + AIR + Donor-H2 <=> Phosphate + NH3 + Formate + L-Methionine + 2 H+ + 5'-Deoxyadenosine + Acceptor + 1H-benzimidazol-5-ol (rxn41668, EC 4.1.99.23)
- S-Adenosyl-L-methionine + AIR + Donor-H2 <=> Phosphate + NH3 + Formate + L-Methionine + 5'-Deoxyadenosine + Sulfur-Acceptors + 1H-benzimidazol-5-ol (rxn53514)